# RNA polymerase

Organism: Bacteria and Archaea
Source: COG database 2024

Orthologous groups:
- RpoB: DNA-directed RNA polymerase, beta subunit/140 kD subunit (COG0085; category transcription; PDB 5UAJ)
- RpoC: DNA-directed RNA polymerase, beta' subunit/160 kD subunit (COG0086; category transcription; PDB 1NT9)
- RpoA: DNA-directed RNA polymerase, alpha subunit/40 kD subunit (COG0202; category transcription; PDB 4KN7)
- RpoD: DNA-directed RNA polymerase, sigma subunit (sigma70/sigma32) (COG0568; category transcription; PDB 1SIG)
- RPB7: DNA-directed RNA polymerase, subunit E'/Rpb7 (COG1095; category transcription; PDB 1NT9)
- FliA: DNA-directed RNA polymerase specialized sigma subunit (COG1191; category transcription; PDB 1RP3)
- RpoF: DNA-directed RNA polymerase, subunit F (COG1460; category transcription)
- RpoN: DNA-directed RNA polymerase specialized sigma subunit, sigma54 homolog (COG1508; category transcription; PDB 5BYH)
- RPB9: DNA-directed RNA polymerase, subunit M/Transcription elongation factor TFIIS (COG1594; category transcription; PDB 5FJ8)
- RpoE: DNA-directed RNA polymerase specialized sigma subunit, sigma24 family (COG1595; category transcription; PDB 2Q1Z)
- RpoZ: DNA-directed RNA polymerase, subunit K/omega (COG1758; category transcription; PDB 3LU0)
- RPB11: DNA-directed RNA polymerase, subunit L/RPAC2 (COG1761; category transcription; PDB 5FLM)
- RPC10: DNA-directed RNA polymerase, subunit RPC12/RpoP, contains C4-type Zn-finger (COG1996; category transcription; PDB 1I3Q)
- RPB5: DNA-directed RNA polymerase, subunit H, RpoH/RPB5 (COG2012; category transcription; PDB 1DZF)
- Spt4: RNA polymerase subunit RPABC4/transcription elongation factor Spt4 (COG2093; category transcription; PDB 1RYQ)
- RpoE: DNA-directed RNA polymerase, delta subunit (COG3343; category transcription; PDB 2KRC)
- RpoEps: DNA-dependent RNA polymerase auxiliary subunit epsilon (COG5503; category transcription, defense mechanisms; PMID 25092033)
